Organism: Homo sapiens
Source: CollecTRI
Content: signed transcription factor to target gene interactions collected from curated and text-mined resources

Activated targets (9):
- EGR1 (early growth response 1): ExTRI, GEREDB; PMID 10082539, 24227652
- GATA4 (GATA binding protein 4): GEREDB; PMID 18177425
- GATA6 (GATA binding protein 6): GEREDB; PMID 18177425
- HNF1A (HNF1 homeobox A): ExTRI, NTNU curated; PMID 8622679, 9111350
- HNF4A (hepatocyte nuclear factor 4 alpha): GEREDB; PMID 1312668
- LAMB1 (laminin subunit beta 1): GEREDB; PMID 18177425
- LAMC1 (laminin subunit gamma 1): GEREDB; PMID 18177425
- MDM2 (MDM2 proto-oncogene): NTNU curated; PMID 9858609
- PCDH19 (protocadherin 19): SIGNOR; PMID 34215582

Repressed targets (28):
- ACADM (acyl-CoA dehydrogenase medium chain): TFactS
- AGT (angiotensinogen): TFactS
- APOA2 (apolipoprotein A2): TFactS, TRRUST; PMID 1639815
- APOA4 (apolipoprotein A4): TFactS
- APOC3 (apolipoprotein C3): DoRothEA-A, HTRI, TFactS, TRRUST; PMID 1639815, 7640286
- CPT2 (carnitine palmitoyltransferase 2): TFactS
- CYP17A1 (cytochrome P450 family 17 subfamily A member 1): ExTRI, GEREDB, TFactS, TRRUST; PMID 11592817, 12943735, 14765993, 15666827
- CYP19A1 (cytochrome P450 family 19 subfamily A member 1): ExTRI, TFactS, TRRUST; PMID 11850205, 11973645, 15955695
- CYP1A1 (cytochrome P450 family 1 subfamily A member 1): ExTRI, GEREDB; PMID 10620335
- CYP2D6 (cytochrome P450 family 2 subfamily D member 6 (gene/pseudogene)): ExTRI, GEREDB; PMID 8810289
- DR1 (down-regulator of transcription 1): TRRUST; PMID 22357705
- EPO (erythropoietin): DoRothEA-A, ExTRI, HTRI, TFactS; PMID 7891708
- FSHR (follicle stimulating hormone receptor): NTNU curated; PMID 12021044
- GAP43 (growth associated protein 43): ExTRI, GEREDB; PMID 7674376
- KLK15 (kallikrein related peptidase 15): TFactS
- LHCGR (luteinizing hormone/choriogonadotropin receptor): DoRothEA-A, ExTRI, GOA, SIGNOR, TFactS, TRRUST; PMID 10644740, 11682620, 12972613
- MAP2 (microtubule associated protein 2): ExTRI, GEREDB; PMID 7674376
- MTTP (microsomal triglyceride transfer protein): ExTRI, TRRUST; PMID 20007910, 22357705
- NR0B1 (nuclear receptor subfamily 0 group B member 1): TFactS
- NRL (neural retina leucine zipper): GEREDB; PMID 19766631
- OPN1SW (opsin 1, short wave sensitive): GEREDB; PMID 19812316
- OXT (oxytocin/neurophysin I prepropeptide): ExTRI, GEREDB, TFactS; PMID 10601979, 8195142
- PCK1 (phosphoenolpyruvate carboxykinase 1): TFactS
- PCP2 (Purkinje cell protein 2): NTNU curated; PMID 9632703
- POU5F1 (POU class 5 homeobox 1): ExTRI, GEREDB, NTNU curated; PMID 7823919, 8289793
- RXRG (retinoid X receptor gamma): TFactS
- SERPINC1 (serpin family C member 1): TRRUST; PMID 8910619
- TF (transferrin): TFactS; PMID 7610049, 8706718

Targets with no sign in the literature, counted as activated by default (30):
- TNF (tumor necrosis factor): ExTRI; PMID 19112178
- VTN (vitronectin): ExTRI; PMID 11117523
- RPS14 (ribosomal protein S14): ExTRI; PMID 11485565
- CYP11B2 (cytochrome P450 family 11 subfamily B member 2): ExTRI; PMID 12943735, 15611122, 15666827, 22172629
- SLC9A1 (solute carrier family 9 member A1): ExTRI; PMID 12619893
- CAMK4 (calcium/calmodulin dependent protein kinase IV): ExTRI; PMID 12403833
- CYP2E1 (cytochrome P450 family 2 subfamily E member 1): ExTRI; PMID 15488474
- BMP4 (bone morphogenetic protein 4): ExTRI, GEREDB; PMID 7499338
- PKLR (pyruvate kinase L/R): ExTRI; PMID 11485565
- LHB (luteinizing hormone subunit beta): ExTRI; PMID 20797425
- GAL (galanin and GMAP prepropeptide): ExTRI; PMID 10668629
- TNFAIP8 (TNF alpha induced protein 8): ExTRI; PMID 19112178
- ESR1 (estrogen receptor 1): ExTRI; PMID 9914518
- APOB (apolipoprotein B): ExTRI, TRRUST; PMID 1639815, 20007910
- NES (nestin): TFactS
- HMGCS2 (3-hydroxy-3-methylglutaryl-CoA synthase 2): NTNU curated; PMID 9464279
- CYP11B1 (cytochrome P450 family 11 subfamily B member 1): ExTRI; PMID 22172629
- PIAS1 (protein inhibitor of activated STAT 1): ExTRI; PMID 15666827
- CALR (calreticulin): ExTRI; PMID 11106640, 18765291
- COL7A1 (collagen type VII alpha 1 chain): ExTRI, NTNU curated; PMID 15047696
- UBE2I (ubiquitin conjugating enzyme E2 I): ExTRI; PMID 14765993
- CIP2A (cellular inhibitor of PP2A): ExTRI; PMID 21266512
- CD44 (CD44 molecule (IN blood group)): ExTRI; PMID 10644740, 11682620, 12943729
- CYP3A4 (cytochrome P450 family 3 subfamily A member 4): ExTRI; PMID 9917326
- TH (tyrosine hydroxylase): ExTRI; PMID 24227652
- GTF2B (general transcription factor IIB): ExTRI; PMID 12972613
- FABP7 (fatty acid binding protein 7): ExTRI; PMID 20111703
- HNF1B (HNF1 homeobox B): ExTRI, GEREDB; PMID 8622679
- RHD (Rh blood group D antigen): ExTRI; PMID 15004428
- CERK (ceramide kinase): ExTRI; PMID 19903244

Transcription factor: NR2F1 (nuclear receptor subfamily 2 group F member 1)
